NLRC4: innate immunity interactions
Curated in InnateDB. Organism: Homo sapiens.

- Complex of 3 interactors (physical association). anti tag coimmunoprecipitation, embryonic kidney cell line, PMID 12646168
- Complex of 6 interactors (physical association). fluorescence microscopy, monocyte, peripheral blood, PMID 24803432
- NLRC4 interacts with NLRP1 (physical association; NLRC4 dna). anti tag coimmunoprecipitation, kidney cell line, PMID 15107016; coimmunoprecipitation, PMID 15107016
- NLRC4 interacts with NLRP3 (physical association; NLRC4 dna). anti tag coimmunoprecipitation, kidney cell line, PMID 15107016; coimmunoprecipitation, PMID 15107016
- NLRC4 interacts with NLRP4 (physical association; NLRC4 dna). anti tag coimmunoprecipitation, kidney cell line, PMID 15107016; coimmunoprecipitation, PMID 15107016
- NLRC4 interacts with NOD1 (physical association; NLRC4 dna). anti tag coimmunoprecipitation, kidney cell line, PMID 15107016; coimmunoprecipitation, PMID 15107016
- NLRC4 physically interacts with CASP1 (physical interaction; NLRC4 dna). anti tag coimmunoprecipitation, kidney cell line, PMID 15107016; anti tag coimmunoprecipitation, embryonic kidney cell line, PMID 15882992; coimmunoprecipitation, PMID 15107016
- NLRC4 physically interacts with NLRC4 (physical interaction; NLRC4 dna, NLRC4 dna). anti tag coimmunoprecipitation, kidney cell line, PMID 15107016; coimmunoprecipitation, PMID 15107016
- NOD2 physically interacts with NLRC4 (physical interaction; NLRC4 dna). anti tag coimmunoprecipitation, kidney cell line, PMID 15107016; coimmunoprecipitation, PMID 15107016
- PYCARD interacts with NLRC4 (physical association). two hybrid, PMID 19337385; pull down, PMID 11967258
- PYCARD physically interacts with NLRC4 (physical interaction). gst pull down, PMID 14634131; anti tag coimmunoprecipitation, kidney cell line, PMID 14634131; two hybrid, PMID 11374873
- SUGT1 physically interacts with NLRC4 (physical interaction). anti tag coimmunoprecipitation, kidney cell line, PMID 17435760
- TP53 physically interacts with NLRC4 (physical interaction; NLRC4 dna). electrophoretic mobility shift assay, PMID 15580302